# GRK6
Organism: Homo sapiens
Identifier: P43250
Protein name: G protein-coupled receptor kinase 6

Regulation collected from pathway and interaction resources:
GRK6 (G protein-coupled receptor kinase 6) acts on GRK6 [HINT, HPRD, HPRD-phos, Kinexus, PhosphoSite, SIGNOR, iPTMnet; PMID 16613860, 20729810, 10334944, 18669648, 18691976, 17081983, 19351860]
NHERF1 (Na(+)/H(+) exchange regulatory cofactor NHE-RF1) acts on GRK6 [HPRD, PDZBase; PMID 10446210]
Phosphorylation at Ser484 by GRK6 [HPRD, KEA, PhosphoSite, SIGNOR, phosphoELM; PMID 10334944, 18669648, 18691976, 17081983]
Phosphorylation at Thr485 by GRK6 [HPRD, KEA, PhosphoSite, RLIMS-P, SIGNOR, phosphoELM; PMID 10334944, 18669648, 17081983]
Binding partners, no direction known: HSP90AB1 [HINT, Lit-BM-17; PMID 32707033, 19996089, 22939624]

Intercellular roles and location: intracellular, receptor
NetPath pathways: Corticotropin-releasing hormone (CRH); Follicle-stimulating hormone (FSH)
SignaLink pathways: Hedgehog; T-cell receptor